A biochemical reaction

[Equation]
Paromomycin II + 2-Oxoglutarate <=> 6'''-Deamino-6'''-oxoparomomycin II + L-Glutamate

[Compounds]
* L-Glutamate (C00025, C5H9NO4)
* 2-Oxoglutarate (C00026, C5H6O5)
* Paromomycin II (C17712, C23H45N5O14)
* 6'''-Deamino-6'''-oxoparomomycin II (C21263, C23H42N4O15)

[Substrate-product pairs]
* Paromomycin II / 6'''-Deamino-6'''-oxoparomomycin II (RC02401)

[Pathways]
* Neomycin, kanamycin and gentamicin biosynthesis (map00524)
* Biosynthesis of secondary metabolites (map01110)

Name of this reaction: paromomycin-II:2-oxoglutarate aminotransferase
KEGG reaction R11285

[Enzymes]
* (EC 2.6.1.-)

[Orthologs]
* paromomycin transaminase (livB, parB, K20585)
